Data on one enzyme class from the literature (BRENDA) (part 12 of 31)

Inhibitors (-) (continued):
- 4-chloro-N-[5-[(4-fluorobenzyl)sulfanyl]-1,3,4-thiadiazol-2-yl]benzamide; Homo sapiens [Radi 2008]
- 4-chloro-N-[5-[(4-methoxybenzyl)sulfanyl]-1,3,4-thiadiazol-2-yl]benzamide; Homo sapiens [Radi 2008]
- 4-chloro-N-[5-[(4-nitrobenzyl)sulfanyl]-1,3,4-thiadiazol-2-yl]benzamide; Homo sapiens [Radi 2008]
- 4-fluoro-N-[5-[(3-fluorobenzyl)sulfanyl]-1,3,4-thiadiazol-2-yl]benzamide; Homo sapiens [Radi 2008]
- 4-fluoro-N-[5-[(4-fluorobenzyl)sulfanyl]-1,3,4-thiadiazol-2-yl]benzamide; Homo sapiens [Radi 2008]
- 4-fluoro-N-[5-[(4-methoxybenzyl)sulfanyl]-1,3,4-thiadiazol-2-yl]benzamide; Homo sapiens [Radi 2008]
- 4-fluoro-N-[5-[(4-nitrobenzyl)sulfanyl]-1,3,4-thiadiazol-2-yl]benzamide; Homo sapiens [Radi 2008]
- 4-methyl-3-[[3-(pyrimidin-4-yl)pyridin-2-yl]amino]-N-[3-(trifluoromethyl)phenyl]benzamide; Homo sapiens [Hari 2013]
- 4-methyl-N-(3-methylphenyl)-6-(1,3-thiazol-2-yl)pyrimidin-2-amine; Homo sapiens [Farmer 2008]
- 5-methyl-4-(4-(methylsulfonyl)piperazin-1-yl)-N-(4-morpholinophenyl)pyrimidin-2-amine (100 nM, 1.0% inhibition. 28°C, pH not specified in the publication); Homo sapiens [Li 2020]
- 7-(2-hydroxypropan-2-yl)-4-(2-methyl-3-(1-oxo-3,4-dihydroisoquinolin-2(1H)-yl)phenyl)-9H-carbazole-1-carboxamide; Mus musculus [De Lucca 2016]
- 7-(2-hydroxypropan-2-yl)-4-(2-methyl-3-(1-oxoisoindolin-2-yl)phenyl)-9H-carbazole-1-carboxamide; Mus musculus [De Lucca 2016]
- 7-(2-hydroxypropan-2-yl)-4-(2-methyl-3-(1-oxoisoquinolin-2(1H)-yl)phenyl)-9H-carbazole-1-carboxamide; Mus musculus [De Lucca 2016]
- 7-(2-hydroxypropan-2-yl)-4-(3-(4-oxoquinazolin-3(4H)-yl)-phenyl)-9H-carbazole-1-carboxamide; Mus musculus [De Lucca 2016]
- 7-(2-hydroxypropan-2-yl)-4-[2-methyl-3-(4-oxo-3,4-dihydroquinazolin-3-yl)phenyl]-9H-carbazole-1-carboxamide (BMS-935177); Mus musculus [De Lucca 2016]
- 7-(hydroxymethyl)-4-(2-methyl-3-(4-oxoquinazolin-3(4H)-yl)phenyl)-9H-carbazole-1-carboxamide; Mus musculus [De Lucca 2016]
- 8-(1-acetylpiperidin-4-yl)-2-((4-morpholinophenyl)amino)pteridin-7(8H)-one (100 nM, 3.5% inhibition. 28°C, pH not specified in the publication); Homo sapiens [Li 2020]
- 8-methyl-emodin (inhibition of p56lck and c-Src); Homo sapiens [Hollosy 2004]
- 9-[(E)-2-(2,6-dimethylphenyl)ethenyl]-N-[4-(dimethylphosphoryl)phenyl]-2-(1-methylethoxy)-9H-purin-6-amine; Homo sapiens [Wang 2008]
- 9-[(E)-2-(2,6-dimethylphenyl)ethenyl]-N-[4-(dimethylphosphoryl)phenyl]-2-(1-methylethyl)-9H-purin-6-amine; Homo sapiens [Wang 2008]
- 9-[(E)-2-(2,6-dimethylphenyl)ethenyl]-N-[4-(dimethylphosphoryl)phenyl]-2-(1-methylpiperidin-4-yl)-9H-purin-6-amine; Homo sapiens [Wang 2008]
- 9-[(E)-2-(2,6-dimethylphenyl)ethenyl]-N-[4-(dimethylphosphoryl)phenyl]-2-(1H-imidazol-1-yl)-9H-purin-6-amine; Homo sapiens [Wang 2008]
- 9-[(E)-2-(2,6-dimethylphenyl)ethenyl]-N-[4-(dimethylphosphoryl)phenyl]-2-(2-methoxyethoxy)-9H-purin-6-amine; Homo sapiens [Wang 2008]
- 9-[(E)-2-(2,6-dimethylphenyl)ethenyl]-N-[4-(dimethylphosphoryl)phenyl]-2-(4-methylpiperazin-1-yl)-9H-purin-6-amine; Homo sapiens [Wang 2008]
- 9-[(E)-2-(2,6-dimethylphenyl)ethenyl]-N-[4-(dimethylphosphoryl)phenyl]-2-(pyrrolidin-3-yloxy)-9H-purin-6-amine; Homo sapiens [Wang 2008]
- 9-[(E)-2-(2,6-dimethylphenyl)ethenyl]-N-[4-(dimethylphosphoryl)phenyl]-2-methoxy-9H-purin-6-amine; Homo sapiens [Wang 2008]
- 9-[(E)-2-(2,6-dimethylphenyl)ethenyl]-N-[4-(dimethylphosphoryl)phenyl]-2-morpholin-4-yl-9H-purin-6-amine; Homo sapiens [Wang 2008]
- 9-[(E)-2-(2,6-dimethylphenyl)ethenyl]-N-[4-(dimethylphosphoryl)phenyl]-2-pyrrolidin-1-yl-9H-purin-6-amine; Homo sapiens [Wang 2008]
- 9-[(E)-2-(2,6-dimethylphenyl)ethenyl]-N-[4-(dimethylphosphoryl)phenyl]-9H-purin-6-amine; Homo sapiens [Wang 2008]
- 9-[(E)-2-(2,6-dimethylphenyl)ethenyl]-N-[4-(dipropylphosphoryl)phenyl]-2-(1-methylethyl)-9H-purin-6-amine; Homo sapiens [Wang 2008]
- 9-[(E)-2-(2,6-dimethylphenyl)ethenyl]-N-[4-(dipropylphosphoryl)phenyl]-9H-purin-6-amine; Homo sapiens [Wang 2008]
- 9-[(E)-2-(2,6-dimethylphenyl)ethenyl]-N6-[4-(dimethylphosphoryl)phenyl]-N2,N2-dimethyl-9H-purine-2,6-diamine; Homo sapiens [Wang 2008]
- 9-[(E)-2-(2-chloro-6-methylphenyl)ethenyl]-N-[4-(dimethylphosphoryl)phenyl]-9H-purin-6-amine; Homo sapiens [Wang 2008]
- 9-[(E)-2-(2-chlorophenyl)ethenyl]-N-[4-(dimethylphosphoryl)phenyl]-9H-purin-6-amine; Homo sapiens [Wang 2008]
- 9-[(Z)-2-(2,6-dimethylphenyl)ethenyl]-N-[4-(dipropylphosphoryl)phenyl]-2-(1-methylethyl)-9H-purin-6-amine; Homo sapiens [Wang 2008]
- [2-(2-[[3-methoxy-5-(trifluoromethyl)phenyl]amino]pyrimidin-4-yl)-1,3-thiazol-4-yl]methanol; Homo sapiens [Farmer 2008]
- [2-(2-[[3-methyl-5-(trifluoromethyl)phenyl]amino]pyrimidin-4-yl)-1,3-thiazol-4-yl]methanol; Homo sapiens [Farmer 2008]
- A-419259; Homo sapiens [Zhang 2014]
- A-419259 (high inhibition of SFKs); Mus musculus [Meyn 2005]
- acacetin (inhibition of p56lck); Homo sapiens [Hollosy 2004]
- AcpYEEI (ATP-phosphopeptide conjugate); Homo sapiens [Nam 2004]
- ADP (competitive versus ATP, noncompetitive versus S1 peptide); Homo sapiens [Dinh 2007]
- AG-490 (inhibits JAK2 tyrosine kinase); Homo sapiens [Anastasiadou 2003]
- AG1024; Homo sapiens [Yu 2008]
- AG490; Homo sapiens [Lee 2009b, Burger 2009]
- AG490 (potent JAK2 inhibitor); Homo sapiens [Wilks 2008]
- alsterpaullone (at 0.01 mM: 66% inhibition of CHK, 81% inhibition of LCK, and 10% inhibition of CSK); Homo sapiens [Bain 2003]
- AMN107 (a specific BCR-ABL tyrosine kinase inhibitor, Abl binding structure, in vivo inhibition study in chronic myeloid leukemia, CML, overview); Homo sapiens [Tauchi 2006]
- AMP-PNP; Mus musculus [Williams 2009]
- AP23464; Homo sapiens [Wang 2008]
- AP23464 (ineffective against Abl mutant T315I, but inhibitory against imatinib-resistant mutants M351I, E255K, Q252H, and Y253F, and activation loop mutant H396P); Homo sapiens [Tauchi 2006]
- apigenin (inhibition of p56lck); Homo sapiens [Hollosy 2004]
- AST-487; Homo sapiens [Hari 2013]
- ATP-1,13-Trioxa-SA-phospho-Tyr-g-p-azido-Glu-Glu-Ile-OH (inhibition of SH2 domain tyrosine protein kinases); Homo sapiens [Nam 2004]
- ATP-1,13-Trioxa-Suc-phospho-Tyr-Glu-Glu-Ile-OH (inhibition of SH2 domain tyrosine protein kinases); Homo sapiens [Nam 2004]
- ATP-1,8-Diam-Suc-1,8-Diam-Suc-phospho-Tyr-Glu-Glu-Ile-OH (inhibition of SH2 domain tyrosine protein kinases); Homo sapiens [Nam 2004]
- ATP-11-Aund-phospho-Tyr-Glu-Glu-Ile-OH (inhibition of SH2 domain tyrosine protein kinases); Homo sapiens [Nam 2004]
- ATP-6-Ahex-phospho-Tyr-Glu-Glu-Ile-OH (inhibition of SH2 domain tyrosine protein kinases); Homo sapiens [Nam 2004]
- ATP-8-Aoct-phospho-Tyr-Glu-Glu-Ile-OH (inhibition of SH2 domain tyrosine protein kinases); Homo sapiens [Nam 2004]
- ATP-beta-Ala-phospho-Tyr-Glu-Glu-Ile-OH (inhibition of SH2 domain tyrosine protein kinases); Homo sapiens [Nam 2004]
- ATP-gamma-S; Homo sapiens [Nam 2004]
- AZ960 (potent and selective ATP competitive inhibitor of JAK2 enzyme activity); Homo sapiens [Jedidi 2009]
- AZD-1480 (Jak2 inhibitor); Homo sapiens, Mus musculus [Walz 2008]
- AZD0530; Homo sapiens [Wang 2008]
- AZM 475271; Homo sapiens, Mus musculus, Rattus norvegicus [Okutani 2006]
- baricitinib; Homo sapiens [Yogo 2016]
- BAY61-3606; Homo sapiens [Li 2009]
- Bcr protein (negative regulator); Homo sapiens [Lin 2008b]
- bengamide A (c-Src from bengamide A-treated cells retains its N-terminal methionine and suffers a decrease in N-terminal myristoylation, which is accompanied by a shift of its subcellular distribution from the plasma membrane to the cytosol, and decreased tyrosine kinase activities of c-Src both in vitro and in vivo and eventually delayed cell-cycle progression through G2/M, overview, bengamide A reduced tyrosine phosphorylation on a few proteins, and is not a general tyrosine kinase inhibitor); Homo sapiens [Hu 2007]
- BGB324 (i.e. Bemcentinib); Homo sapiens [Myers 2018]
- BIRB-796 (about 60% residual activity at 0.02 mM); Monosiga brevicollis [Aleem 2015]
- bisindolylmaleimide I (blocks alboaggregin-A activation of Fyn); Homo sapiens [Crosby 2003]
- bistyrphostin (complete inhibition of TK-32); Sus scrofa [Tardif 2003]
- bosutinib; Homo sapiens [Wang 2008]
- bosutinib (previously SKI-606, inhibits ABL1); Homo sapiens, Mus musculus [Walz 2008]
- bosutinib (two distinct chemical compounds are currently being sold under the name bosutinib, spectroscopic and structural characterizations of both); Homo sapiens [Levinson 2012]
- bosutinib i.e. SKI-606, a dual Src/Abl inhibitor; Homo sapiens [Cortes 2007]
- C-terminal Src kinase (i.e. CSK, an inhibitor which inactivates Src family of protein kinases by phosphorylating a consensus tyrosine YT near the C terminus, phosphorylated YT then intramolecularly binds to the enzyme's SH2 domain, pYT/SH2 interaction, together with binding between the SH2 kinase linker and the SH3 domain, stabilizes the enzyme in a closed inactive conformation, preparation of recombinant SH2 and SH3 domains by expression in Escherichia coli, overview); Homo sapiens [Chong 2006]
- catenarin (i.e. 4-hydroxy-emodin, inhibition of p56lck and c-Src); Homo sapiens [Hollosy 2004]
- caveolin (a non-catalytic inhibitor of SFKs, transient inhibition); Homo sapiens [Chong 2005]
- CGP 76030; Homo sapiens, Mus musculus, Rattus norvegicus [Okutani 2006]
- CGP 77675; Homo sapiens, Mus musculus, Rattus norvegicus [Okutani 2006]
- CGP76030 (growth-inhibitory in vivo); Homo sapiens [Tauchi 2006]
- Chk (i.e. Csk-homologous kinase, a catalytic inhibitor of SFKs phosphorylating the regulatory tyrosine residue of SFK which leads to inhibition of SFK, Chk is also a 'non-catalytic inhibitor' binding directly to the SFK forming stable complexes and inhibiting it, mechanism, overview); Homo sapiens [Chong 2005]
- chrysin (inhibition of p56lck); Homo sapiens [Hollosy 2004]
- CMP6 (i.e. 2-tert-butyl-9-fluoro-3,6-dihydro-7H-benz[h]-imidaz[4,5-f]isoquinoline-7-1, specific for JAK2, kinase domain binding structure and mechanism); Homo sapiens [Lucet 2006]
- CP-690 550 (Jak3 and Jak2 inhibitor); Homo sapiens, Mus musculus [Ghoreschi 2009]
- CP-690,550 (JAK3-specific inhibitor); Homo sapiens [Wilks 2008]
- CP-690,550 (has nanomolar potency in in vitro JAK2 and JAK3 kinase assays); Homo sapiens, Mus musculus [Pesu 2008]
- CP-690,550 orally active JAK inhibitor that potently inhibits JAK3; Homo sapiens [Busque 2009]
- CP690,550 (targeting Jak3); Homo sapiens [Yamaoka 2009]
- Csk (i.e. C-terminal Src kinase, a catalytic inhibitor of SFKs phosphorylating the regulatory tyrosine residue of SFK which leads to inhibition of SFK, mechanism, overview); Homo sapiens [Chong 2005]
- CSK-homologous kinase (i.e. CHK, an inhibitor which inactivates Src family of protein kinases by phosphorylating a consensus tyrosine YT near the C terminus, phosphorylated YT then intramolecularly binds to the enzyme's SH2 domain, pYT/SH2 interaction, together with binding between the SH2 kinase linker and the SH3 domain, stabilizes the enzyme in a closed inactive conformation, a second non-catalytic inhibitory mechanism involves tight binding of CHK to the enzyme's SFKs. The binding alone is sufficient to inhibit SFKs inhibition, preparation of recombinant SH2 and SH3 domains by expression in Escherichia coli, overview); Homo sapiens [Chong 2006]
- curcumin (downregulates and inhibits tyrosine kinase Syk, which leads to inhibition of Akt, in lymphoma cells, curcumin causes growth inhibition of B lymphoma, mechanism, overview); Homo sapiens, Mus musculus [Gururajan 2007]
- curcumin (inhibits the JAK-STAT signaling cascade via activation of SHP-2, a SH2 domain-containing phosphatase, and increase in JAK-SHP-2 interaction contributing to anti-inflammatory activity in the brain, suppresses STAT-responsive inflammatory gene expression); Homo sapiens [Kim 2003b]
- cyclopropyl(4-(5-methyl-2-((4-morpholinophenyl)amino)pyrimidin-4-yl)piperazin-1-yl)methanone (100 nM, 77.0% inhibition. 28°C, pH not specified in the publication); Homo sapiens [Li 2020]
- damnacanthal (an anthraquinone, strong and selective inhibition of p56lck); Homo sapiens [Hollosy 2004]
- dasatinib; Homo sapiens, Mus musculus [Wang 2008, Williams 2009]
- dasatinib (Jak2 inhibitor, at high doses (0.001 mM), dasatinib can inhibit Jak2 activity in vitro); Homo sapiens, Mus musculus [Ghoreschi 2009]
- dasatinib (about 3% residual activity at 0.02 mM); Monosiga brevicollis [Aleem 2015]
- dasatinib (i.e. BMS-354825, Abl binding structure, in vivo inhibition study in chronic myeloid leukemia, CML, overview); Homo sapiens [Tauchi 2006]
- dasatinib (i.e. BMS-354825, a Bcr-Abl inhibitor, used for the treatment of imatinib-resistant chronic myelogenous leukemia, inhibits Abl and Src kinases, and the Tec kinases Btk at Th474 and Tec at Thr442, but not Itk, the mutant BtkT474I ans TecT442I are resistant to dasatinib, while mutantion of the insensitive wild-type Itk to ItkF435T renders the enzyme sensitive to dasatinib, overview, autophosphorylation of Btk at Tyr223 is inhibited only by dasatinib but not by imatinib or nilotinib); Homo sapiens [Hantschel 2007]
- dasatinib (potent ABL1 inhibitor); Homo sapiens, Mus musculus [Walz 2008]
- dasatinib response of enzymes with BCR-ABL kinase domain in in vivo study are similar for patients with different mutations, except for T315I, which is more resistant; Homo sapiens [Cortes 2007]
- datiscetin (inhibition of p56lck); Homo sapiens [Hollosy 2004]
- development and evaluation of tyrosine kinase inhibitors; Homo sapiens [Cortes 2007]
- DSA-1 (about 10% residual activity at 0.02 mM); Monosiga brevicollis [Aleem 2015]
- DSA-8 (about 20% residual activity at 0.02 mM); Monosiga brevicollis [Aleem 2015]
- emodic acid (inhibition of p56lck and c-Src); Homo sapiens [Hollosy 2004]
- emodin (i.e. 6-methyl-1,3,8-trihydroxyanthraquinone, Lck inhibitor); Homo sapiens [Mahabeleshwar 2003a]
- emodin (inhibition of p56lck and c-Src); Homo sapiens [Hollosy 2004]
- emodin derivatives (synthetic analogues, inhibition of p56lck and Src, overview); Homo sapiens [Hollosy 2004]
- endocrocin (inhibition of p56lck and c-Src); Homo sapiens [Hollosy 2004]
- epihematoxylol; Homo sapiens [Lin 2008a]
- F-actin (negative regulator); Homo sapiens [Lin 2008b]
- Fe3+ (Lyn or Hck kinases in the unphosphorylated active state are significantly inhibited by Fe3+ ion); Homo sapiens [Baldwin 2014]
- fisetin (inhibition of p56lck); Homo sapiens [Hollosy 2004]
- flavone derivatives (inhibition of p56lck, overview); Homo sapiens [Hollosy 2004]
- Fus1 protein (negative regulator); Homo sapiens [Lin 2008b]
- galangin (inhibition of p56lck); Homo sapiens [Hollosy 2004]
- geldanamycin (indirect pharmacological inhibitor); Mus musculus [Chaturvedi 2008]
- genistein; Oncorhynchus mykiss, Oryctolagus cuniculus, Homo sapiens, Rattus norvegicus [Burlando 2003, Browe 2003, Ovrevik 2004, Yu 2008]
- genistein (broad spectrum PTK inhibitor); Oryctolagus cuniculus [Ren 2005]
- genistein (broad-spectrum PTK inhibitor, increases volume-sensitive chloride current in atrial myocytes, is antagonized by pretreatment with VO43-); Homo sapiens [Du 2004]
- genistein (isoflavone, inhibits PTKs, and reversibly inhibits voltage-dependent transient outward and rectifier inward K+-currents in myocytes, overview); Rattus norvegicus [Gao 2004]
- genistein (protein tyrosine kinase inhibitor); eukaryota [MacKintosh 1994]
- genkwanin (inhibition of p56lck); Homo sapiens [Hollosy 2004]
- Gleevec (also known as STI-571 or imatinib); Gallus gallus, Homo sapiens, Mus musculus [Lin 2013]
- haematoxylene; Homo sapiens [Lin 2008a]
- haematoxylone; Homo sapiens [Lin 2008a]
- hematoxylin; Homo sapiens [Lin 2008a]
- Hg2+ (at PO2 of about 20 mM); Homo sapiens [Szigligeti 2006]
- ibrutinib; Mus musculus, Homo sapiens [De Lucca 2016, Zou 2016]
- iclusig (potent inhibitor of Abl); Homo sapiens [Hari 2013]
- imatinib; Homo sapiens, Mus musculus [Sirvent 2007, Radi 2008, Hari 2013, Badger 2016]
- imatinib (a c-Abl-family kinase inhibitor, prevents the phosphorylation of substrate parkin, maintaining parkin in a catalytically active and protective state. The protective effects require parkin); Homo sapiens [Ko 2010]
- imatinib (about 80% residual activity at 0.02 mM); Monosiga brevicollis [Aleem 2015]
- imatinib (i.e. STI-571, Abl binding structure, in vivo inhibition study in chronic myeloid leukemia, CML, overview); Homo sapiens [Tauchi 2006]
- imatinib (inhibits ABL1autophosphorylation as well as substrate phosphorylation); Homo sapiens, Mus musculus [Walz 2008]
- imatinib mesylate; Homo sapiens [Huang 2008]
- imatinib mesylate (2-phenylaminopyrimidine derivate, i.e. CGP-57148, inhibits BCR/ABL kinase, used in antityrosine kinase therapy of myeloid leukemia); Homo sapiens [Anastasiadou 2003]
- imatinib mesylate (Gleevec); Homo sapiens [Lin 2008b]
- imatinib response of enzymes with BCR-ABL kinase domain in in vivo study are similar for patients with different mutations, except for T315I, which is more resistant; Homo sapiens [Cortes 2007]
- INCB018424 (Jak2 inhibitor); Homo sapiens, Mus musculus [Apostolidou 2009, Ghoreschi 2009, Walz 2008]
- INCB16562 (selective, and orally bioavailable small-molecule inhibitor of JAK1 and JAK2 markedly selective over JAK3); Homo sapiens [Li 2010a]
- INCB18424 (Incyte); Homo sapiens, Mus musculus [Pesu 2008]
- INCB18424 (targeting Jak1/2); Homo sapiens [Yamaoka 2009]
- INCB20 (potently inhibits all members of the JAK family with a 100-1000fold selectivity for JAKs over more than 70 other kinases, potent and specific Pan-JAK inhibitor); Homo sapiens [Burger 2009]
- indirubin-3'-monoxime (at 0.01 mM: 62% inhibition of CHK, 89% inhibition of LCK, but no inhibition of CSK); Homo sapiens [Bain 2003]
- INNO-406 (previously NS-187, inhibits ABL1); Homo sapiens, Mus musculus [Walz 2008]
- interdomain B (connects the enzyme's catalytic kinase domain with its SH2 domain, is responsible for regulatory autoinhibition of ZAP-70 involving Tyr315 and Tyr319, deletion of the interdomain B preserves enzyme function, the regulation mechanism is similar to receptor protein tyrosine kinase EphB2, EC 2.7.10.1, overview); Homo sapiens [Brdicka 2005]
- interferon-gamma (enzyme inhibition in leukemic bone marrow cells); Mus musculus [Law 2003]
- ITF2357 (Jak2 inhibitor); Homo sapiens, Mus musculus [Walz 2008]
- JAK-inhibitor I (40% JAK2 residual activity in the presence of 0.002 mM JAK-inhibitor I and 0.02 mM ATP); Homo sapiens [Lipka 2008]
- kaempferide (inhibition of p56lck); Homo sapiens [Hollosy 2004]
- kaempferol (inhibition of p56lck); Homo sapiens [Hollosy 2004]
- kaempferol-3-O-arabinoside (slight inhibition of p56lck); Homo sapiens [Hollosy 2004]
- kaempferol-3-O-rhamnoside (slight inhibition of p56lck); Homo sapiens [Hollosy 2004]
- kenpaullone (at 0.01 mM: 35% inhibition of CHK, 85% inhibition of LCK, and 14% inhibition of CSK); Homo sapiens [Bain 2003]
- lavendustin A (PTK inhibitor, prevents the IP3 production in lemon seedlings in response to fungal attack and blocks the development of hypersensitive response); Citrus limon [Ortega 2005]
- lestaurtinib (Jak2 inhibitor); Homo sapiens, Mus musculus [Ghoreschi 2009]
- lestaurtinib (formerly CEP701, JAK2 inhibitor); Homo sapiens, Mus musculus [Walz 2008]
- LFM-A13; Mus musculus [Jongstra-Bilen 2008, MacPartlin 2008]
- LFM-A13 (significantly impairs CXCL12-induced human B lymphoma cell line, and blocks Akt activation, homing of transferred B cells to peripheral lymph nodes is impaired, LFM-A13 significantly reduces the CXCL12-induced increases in Ca2+, overview); Homo sapiens [Ortolano 2006]
- LFM-A13 (significantly impairs CXCL12-induced mouse B cell chemotaxis, and blocks Akt activation, homing of transferred B cells to peripheral lymph nodes is impaired, LFM-A13 significantly reduces the CXCL12-induced increases in Ca2+, overview); Mus musculus [Ortolano 2006]
- LS104; Homo sapiens [Wilks 2008]
- LS104 (Jak2 inhibitor); Homo sapiens, Mus musculus [Walz 2008]
- LS104 (i.e. [(E,E)-2-(benzylaminocarbonyl)-3-(3,4-dihydroxystyryl)acrylonitrite], non-ATP-competitive small-molecule inhibitor of JAK2, 20% residual activity of mutant V617F in the resence of 0.02 mM LS104 and 0.02 mM ATP); Homo sapiens [Lipka 2008]
- luteolin (inhibition of p56lck); Homo sapiens [Hollosy 2004]
- M 475271; Homo sapiens, Mus musculus, Rattus norvegicus [Okutani 2006]
- MC25a (about 65% residual activity at 0.02 mM); Monosiga brevicollis [Aleem 2015]
- methyl 2,5-dihydroxycinnamate (i.e. DHC, inhibition of Syk and Lyn); Homo sapiens [Merciris 2003]
- MK-0457 (Jak2 inhibitor); Homo sapiens, Mus musculus [Walz 2008]

Enzyme: EC 2.7.10.2: non-specific protein-tyrosine kinase.

References:
[MacKintosh 1994] MacKintosh, C.; MacKintosh, R.W. Inhibitors of protein kinases and phosphatases (1994), Trends Biochem. Sci., 19, 444-448.
[Ren 2005] Ren, Z.; Baumgarten, C.M. Antagonistic regulation of swelling-activated Cl- current in rabbit ventricle by Src and EGFR protein tyrosine kinases (2005), Am. J. Physiol., 288, H2628-2636.
[Bain 2003] Bain, J.; McLauchlan, H.; Elliott, M.; Cohen, P. The specificities of protein kinase inhibitors: an update (2003), Biochem. J., 371, 199-204.
[Chong 2005] Chong, Y.P.; Ia, K.K.; Mulhern, T.D.; Cheng, H.C. Endogenous and synthetic inhibitors of the Src-family protein tyrosine kinases (2005), Biochim. Biophys. Acta, 1754, 210-220.
[Tardif 2003] Tardif, S.; Dube, C.; Bailey, J.L. Porcine sperm capacitation and tyrosine kinase activity are dependent on bicarbonate and calcium but protein tyrosine phosphorylation is only associated with calcium (2003), Biol. Reprod., 68, 207-213.
[Ortega 2005] Ortega, X.; Velasquez, J.C.; Perez, L.M. IP3 production in the hypersensitive response of lemon seedlings against Alternaria alternata involves active protein tyrosine kinases but not a G-protein (2005), Biol. Res., 38, 89-99.
[Nam 2004] Nam, N.H.; Lee, S.; Ye, G.; Sun, G.; Parang, K. ATP-phosphopeptide conjugates as inhibitors of Src tyrosine kinases (2004), Bioorg. Med. Chem., 12, 5753-5766.
[Lucet 2006] Lucet, I.S.; Fantino, E.; Styles, M.; Bamert, R.; Patel, O.; Broughton, S.E.; Walter, M.; Burns, C.J.; Treutlein, H.; Wilks, A.F.; Rossjohn, J. The structural basis of Janus kinase 2 inhibition by a potent and specific pan-Janus kinase inhibitor (2006), Blood, 107, 176-183.
[Burlando 2003] Burlando, B.; Magnelli, V.; Panfoli, I.; Berti, E.; Viarengo, A. Ligand-independent tyrosine kinase signalling in RTH 149 trout hepatoma cells: comparison among heavy metals and pro-oxidants (2003), Cell. Physiol. Biochem., 13, 147-154.
[Gao 2004] Gao, Z.; Lau, C.P.; Wong, T.M.; Li, G.R. Protein tyrosine kinase-dependent modulation of voltage-dependent potassium channels by genistein in rat cardiac ventricular myocytes (2004), Cell. Signal., 16, 333-341.
[Hollosy 2004] Hollosy, F.; Keri, G. Plant-derived protein tyrosine kinase inhibitors as anticancer agents (2004), Curr. Med. Chem. Anticancer Agents, 4, 173-197.
[Anastasiadou 2003] Anastasiadou, E.; Schwaller, J. Role of constitutively activated protein tyrosine kinases in malignant myeloproliferative disorders: an update (2003), Curr. Opin. Hematol., 10, 40-48.
[Law 2003] Law, S.; Maiti, D.; Palit, A.; Chaudhuri, S. Role of biomodulators and involvement of protein tyrosine kinase on stem cell migration in normal and leukaemic mice (2003), Immunol. Lett., 86, 287-290.
[Crosby 2003] Crosby, D.; Poole, A.W. Physical and functional interaction between protein kinase C delta and Fyn tyrosine kinase in human platelets (2003), J. Biol. Chem., 278, 24533-24541.
[Mahabeleshwar 2003a] Mahabeleshwar, G.H.; Kundu, G.C. Tyrosine kinase p56lck regulates cell motility and nuclear factor kappaB-mediated secretion of urokinase type plasminogen activator through tyrosine phosphorylation of IkappaBalpha following hypoxia/reoxygenation (2003), J. Biol. Chem., 278, 52598-52612.
[Browe 2003] Browe, D.M.; Baumgarten, C.M. Stretch of beta 1 integrin activates an outwardly rectifying chloride current via FAK and Src in rabbit ventricular myocytes (2003), J. Gen. Physiol., 122, 689-702.
[Du 2004] Du, X.L.; Gao, Z.; Lau, C.P.; Chiu, S.W.; Tse, H.F.; Baumgarten, C.M.; Li, G.R. Differential effects of tyrosine kinase inhibitors on volume-sensitive chloride current in human atrial myocytes: evidence for dual regulation by Src and EGFR kinases (2004), J. Gen. Physiol., 123, 427-439.
[Kim 2003b] Kim, H.Y.; Park, E.J.; Joe, E.H.; Jou, I. Curcumin suppresses Janus kinase-STAT inflammatory signaling through activation of Src homology 2 domain-containing tyrosine phosphatase 2 in brain microglia (2003), J. Immunol., 171, 6072-6079.
[Brdicka 2005] Brdicka, T.; Kadlecek, T.A.; Roose, J.P.; Pastuszak, A.W.; Weiss, A. Intramolecular regulatory switch in ZAP-70: analogy with receptor tyrosine kinases (2005), Mol. Cell. Biol., 25, 4924-4933.
[Meyn 2005] Meyn, M.A., 3rd; Schreiner, S.J.; Dumitrescu, T.P.; Nau, G.J.; Smithgall, T.E. Src family kinase activity is required for murine embryonic stem cell growth and differentiation (2005), Mol. Pharmacol., 68, 1320-1330.
[Merciris 2003] Merciris, P.; Claussen, W.J.; Joiner, C.H.; Giraud, F. Regulation of K-Cl cotransport by Syk and Src protein tyrosine kinases in deoxygenated sickle cells (2003), Pflugers Arch., 446, 232-238.
[Ovrevik 2004] Ovrevik, J.; Lag, M.; Schwarze, P.; Refsnes, M. p38 and Src-ERK1/2 pathways regulate crystalline silica-induced chemokine release in pulmonary epithelial cells (2004), Toxicol. Sci., 81, 480-490.
[Okutani 2006] Okutani, D.; Lodyga, M.; Han, B.; Liu, M. Src protein tyrosine kinase family and acute inflammatory responses (2006), Am. J. Physiol. Lung Cell Mol. Physiol., 291, L129-L141.
[Cortes 2007] Cortes, J.; Jabbour, E.; Kantarjian, H.; Yin, C.C.; Shan, J.; Obrien, S.; Garcia-Manero, G.; Giles, F.; Breeden, M.; Reeves, N.; Wierda, W.G.; Jones, D. Dynamics of BCR-ABL kinase domain mutations in chronic myeloid leukemia after sequential treatment with multiple tyrosine kinase inhibitors (2007), Blood, 110, 4005-4011.
[Hu 2007] Hu, X.; Dang, Y.; Tenney, K.; Crews, P.; Tsai, C.W.; Sixt, K.M.; Cole, P.A.; Liu, J.O. Regulation of c-Src nonreceptor tyrosine kinase activity by bengamide A through inhibition of methionine aminopeptidases (2007), Chem. Biol., 14, 764-774.
[Ortolano 2006] Ortolano, S.; Hwang, I.Y.; Han, S.B.; Kehrl, J.H. Roles for phosphoinositide 3-kinases, Brutons tyrosine kinase, and Jun kinases in B lymphocyte chemotaxis and homing (2006), Eur. J. Immunol., 36, 1285-1295.
[Tauchi 2006] Tauchi, T.; Ohyashiki, K. The second generation of BCR-ABL tyrosine kinase inhibitors (2006), Int. J. Hematol., 83, 294-300.
[Chong 2006] Chong, Y.P.; Chan, A.S.; Chan, K.C.; Williamson, N.A.; Lerner, E.C.; Smithgall, T.E.; Bjorge, J.D.; Fujita, D.J.; Purcell, A.W.; Scholz, G.; Mulhern, T.D.; Cheng, H.C. C-terminal Src kinase-homologous kinase (CHK), a unique inhibitor inactivating multiple active conformations of Src family tyrosine kinases (2006), J. Biol. Chem., 281, 32988-32999.
[Dinh 2007] Dinh, M.; Grunberger, D.; Ho, H.; Tsing, S.Y.; Shaw, D.; Lee, S.; Barnett, J.; Hill, R.J.; Swinney, D.C.; Bradshaw, J.M. Activation mechanism and steady state kinetics of Brutons tyrosine kinase (2007), J. Biol. Chem., 282, 8768-8776.
[Gururajan 2007] Gururajan, M.; Dasu, T.; Shahidain, S.; Jennings, C.D.; Robertson, D.A.; Rangnekar, V.M.; Bondada, S. Spleen tyrosine kinase (Syk), a novel target of curcumin, is required for B lymphoma growth (2007), J. Immunol., 178, 111-121.
[Szigligeti 2006] Szigligeti, P.; Neumeier, L.; Duke, E.; Chougnet, C.; Takimoto, K.; Lee, S.M.; Filipovich, A.H.; Conforti, L. Signalling during hypoxia in human T lymphocytes - critical role of the src protein tyrosine kinase p56Lck in the O2 sensitivity of Kv1.3 channels (2006), J. Physiol., 573, 357-370.
[Sirvent 2007] Sirvent, A.; Boureux, A.; Simon, V.; Leroy, C.; Roche, S. The tyrosine kinase Abl is required for Src-transforming activity in mouse fibroblasts and human breast cancer cells (2007), Oncogene, 26, 7313-7323.
[Hantschel 2007] Hantschel, O.; Rix, U.; Schmidt, U.; Buerckstuemmer, T.; Kneidinger, M.; Schuetze, G.; Colinge, J.; Bennett, K.L.; Ellmeier, W.; Valent, P.; Superti-Furga, G. The Btk tyrosine kinase is a major target of the Bcr-Abl inhibitor dasatinib (2007), Proc. Natl. Acad. Sci. USA, 104, 13283-13288.
[Yu 2008] Yu, J.H.; Wang, H.J.; Li, X.R.; Tashiro, S.; Onodera, S.; Ikejima, T. Protein tyrosine kinase, JNK, and ERK involvement in pseudolaric acid B-induced apoptosis of human breast cancer MCF-7 cells (2008), Acta Pharmacol. Sin., 29, 1069-1076.
[Li 2009] Li, M.; Luraghi, P.; Amour, A.; Qian, X.D.; Carter, P.S.; Clark, C.J.; Deakin, A.; Denyer, J.; Hobbs, C.I.; Surby, M.; Patel, V.K.; Schaefer, E.M. Kinetic assay for characterization of spleen tyrosine kinase activity and inhibition with recombinant kinase and crude cell lysates (2009), Anal. Biochem., 384, 56-67.
[Radi 2008] Radi, M.; Crespan, E.; Botta, G.; Falchi, F.; Maga, G.; Manetti, F.; Corradi, V.; Mancini, M.; Santucci, M.A.; Schenone, S.; Botta, M. Discovery and SAR of 1,3,4-thiadiazole derivatives as potent Abl tyrosine kinase inhibitors and cytodifferentiating agents (2008), Bioorg. Med. Chem. Lett., 18, 1207-1211.
[Wang 2008] Wang, Y.; Shakespeare, W.C.; Huang, W.S.; Sundaramoorthi, R.; Lentini, S.; Das, S.; Liu, S.; Banda, G.; Wen, D.; Zhu, X.; Xu, Q.; Keats, J.; Wang, F.; Wardwell, S.; Ning, Y.; Snodgrass, J.T.; Broudy, M.I.; Russian, K.; Dalgarno, D.; Clackson, T.; Sawyer, T.K. Novel N9-arenethenyl purines as potent dual Src/Abl tyrosine kinase inhibitors (2008), Bioorg. Med. Chem. Lett., 18, 4907-4912.
[Farmer 2008] Farmer, L.J.; Bemis, G.; Britt, S.D.; Cochran, J.; Connors, M.; Harrington, E.M.; Hoock, T.; Markland, W.; Nanthakumar, S.; Taslimi, P.; Haar, E.T.; Wang, J.; Zhaveri, D.; Salituro, F.G. Discovery and SAR of novel 4-thiazolyl-2-phenylaminopyrimidines as potent inhibitors of spleen tyrosine kinase (SYK) (2008), Bioorg. Med. Chem. Lett., 18, 6231-6235.
[Huang 2008] Huang, Y.; Comiskey, E.O.; Dupree, R.S.; Li, S.; Koleske, A.J.; Burkhardt, J.K. The c-Abl tyrosine kinase regulates actin remodeling at the immune synapse (2008), Blood, 112, 111-119.
[Williams 2009] Williams, N.K.; Lucet, I.S.; Klinken, S.P.; Ingley, E.; Rossjohn, J. Crystal structures of the Lyn protein tyrosine kinase domain in its apo- and inhibitor-bound state (2009), J. Biol. Chem., 284, 284-291.
[Jongstra-Bilen 2008] Jongstra-Bilen, J.; Puig Cano, A.; Hasija, M.; Xiao, H.; Smith, C.I.; Cybulsky, M.I. Dual functions of Brutons tyrosine kinase and Tec kinase during Fcgamma receptor-induced signaling and phagocytosis (2008), J. Immunol., 181, 288-298.
[Lin 2008a] Lin, L.G.; Xie, H.; Li, H.L.; Tong, L.J.; Tang, C.P.; Ke, C.Q.; Liu, Q.F.; Lin, L.P.; Geng, M.Y.; Jiang, H.; Zhao, W.M.; Ding, J.; Ye, Y. Naturally occurring homoisoflavonoids function as potent protein tyrosine kinase inhibitors by c-Src-based high-throughput screening (2008), J. Med. Chem., 51, 4419-4429.
[MacPartlin 2008] MacPartlin, M.; Smith, A.M.; Druker, B.J.; Honigberg, L.A.; Deininger, M.W. Brutons tyrosine kinase is not essential for Bcr-Abl-mediated transformation of lymphoid or myeloid cells (2008), Leukemia, 22, 1354-1360.
[Chaturvedi 2008] Chaturvedi, G.; Arai, K.; Terranova, P.F.; Roby, K.F. The Src tyrosine kinase pathway regulates thecal CYP17 expression and androstenedione secretion (2008), Mol. Cell. Biochem., 318, 191-200.
[Lin 2008b] Lin, J.; Arlinghaus, R. Activated c-Abl tyrosine kinase in malignant solid tumors (2008), Oncogene, 27, 4385-4391.
[Busque 2009] Busque, S.; Leventhal, J.; Brennan, D.C.; Steinberg, S.; Klintmalm, G.; Shah, T.; Mulgaonkar, S.; Bromberg, J.S.; Vincenti, F.; Hariharan, S.; Slakey, D.; Peddi, V.R.; Fisher, R.A.; Lawendy, N.; Wang, C.; Chan, G. Calcineurin-inhibitor-free immunosuppression based on the JAK inhibitor CP-690,550: a pilot study in de novo kidney allograft recipients (2009), Am. J. Transplant., 9, 1936-1945.
[Jedidi 2009] Jedidi, A.; Marty, C.; Oligo, C.; Jeanson-Leh, L.; Ribeil, J.A.; Casadevall, N.; Galy, A.; Vainchenker, W.; Villeval, J.L. Selective reduction of JAK2V617F-dependent cell growth by siRNA/shRNA and its reversal by cytokines (2009), Blood, 114, 1842-1851.
[Apostolidou 2009] Apostolidou, E.; Kantarjian, H.M.; Verstovsek, S. JAK2 inhibitors: A reality? A hope? (2009), Clin. Lymphoma Myeloma, 9, S340-S345.
[Pesu 2008] Pesu, M.; Laurence, A.; Kishore, N.; Zwillich, S.H.; Chan, G.; O‘Shea, J.J. Therapeutic targeting of Janus kinases (2008), Immunol. Rev., 223, 132-142.
[Ghoreschi 2009] Ghoreschi, K.; Laurence, A.; OShea, J.J. Janus kinases in immune cell signaling (2009), Immunol. Rev., 228, 273-287.
[Lee 2009b] Lee, W.H.; Liu, F.H.; Lin, J.Y.; Huang, S.Y.; Lin, H.; Liao, W.J.; Huang, H.M. JAK pathway induction of c-Myc critical to IL-5 stimulation of cell proliferation and inhibition of apoptosis (2009), J. Cell. Biochem., 106, 929-936.
[Walz 2008] Walz, C.; Cross, N.C.; Van Etten, R.A.; Reiter, A. Comparison of mutated ABL1 and JAK2 as oncogenes and drug targets in myeloproliferative disorders (2008), Leukemia, 22, 1320-1334.
[Lipka 2008] Lipka, D.B.; Hoffmann, L.S.; Heidel, F.; Markova, B.; Blum, M.C.; Breitenbuecher, F.; Kasper, S.; Kindler, T.; Levine, R.L.; Huber, C.; Fischer, T. LS104, a non-ATP-competitive small-molecule inhibitor of JAK2, is potently inducing apoptosis in JAK2V617F-positive cells (2008), Mol. Cancer Ther., 7, 1176-1184.
[Burger 2009] Burger, R.; Le Gouill, S.; Tai, Y.T.; Shringarpure, R.; Tassone, P.; Neri, P.; Podar, K.; Catley, L.; Hideshima, T.; Chauhan, D.; Caulder, E.; Neilan, C.L.; Vaddi, K.; Li, J.; Gramatzki, M.; Fridman, J.S.; Anderson, K.C. Janus kinase inhibitor INCB20 has antiproliferative and apoptotic effects on human myeloma cells in vitro and in vivo (2009), Mol. Cancer Ther., 8, 26-35.
[Li 2010a] Li, J.; Favata, M.; Kelley, J.A.; Caulder, E.; Thomas, B.; Wen, X.; Sparks, R.B.; Arvanitis, A.; Rogers, J.D.; Combs, A.P.; Vaddi, K.; Solomon, K.A.; Scherle, P.A.; Newton, R.; Fridman, J.S. INCB16562, a JAK1/2 selective inhibitor, is efficacious against multiple myeloma cells and reverses the protective effects of cytokine and stromal cell support (2010), Neoplasia, 12, 28-38.
[Yamaoka 2009] Yamaoka, K.; Tanaka, Y. Jak inhibitor: possibility and mechanism as a new disease modifying anti-rheumatic drug (2009), Nihon Rinsho Meneki Gakkai Kaishi, 32, 85-91.
[Wilks 2008] Wilks, A.F. The JAK kinases: not just another kinase drug discovery target (2008), Semin. Cell Dev. Biol., 19, 319-328.
[Levinson 2012] Levinson, N.; Boxer, S. Structural and spectroscopic analysis of the kinase inhibitor bosutinib and an isomer of bosutinib binding to the Abl tyrosine kinase domain (2012), PLoS ONE, 7, e29828.
[Ko 2010] Ko, H.S.; Lee, Y.; Shin, J.H.; Karuppagounder, S.S.; Gadad, B.S.; Koleske, A.J.; Pletnikova, O.; Troncoso, J.C.; Dawson, V.L.; Dawson, T.M. Phosphorylation by the c-Abl protein tyrosine kinase inhibits parkin's ubiquitination and protective function (2010), Proc. Natl. Acad. Sci. USA, 107, 16691-16696.
[Hari 2013] Hari, S.B.; Perera, B.G.; Ranjitkar, P.; Seeliger, M.A.; Maly, D.J. Conformation-selective inhibitors reveal differences in the activation and phosphate-binding loops of the tyrosine kinases Abl and Src (2013), ACS Chem. Biol., 8, 2734-2743.
[Badger 2016] Badger, J.; Grover, P.; Shi, H.; Panjarian, S.B.; Engen, J.R.; Smithgall, T.E.; Makowski, L. c-Abl tyrosine kinase adopts multiple active conformational states in solution (2016), Biochemistry, 55, 3251-3260.
[Baldwin 2014] Baldwin, G.S.; Lio, D.S.; Ferrand, A.; Catimel, B.; Shehan, B.P.; Norton, R.S.; Cheng, H.C. Activation of Src family tyrosine kinases by ferric ions (2014), Biochim. Biophys. Acta, 1844, 487-496.
[Lin 2013] Lin, Y.L.; Roux, B. Computational analysis of the binding specificity of Gleevec to Abl, c-Kit, Lck, and c-Src tyrosine kinases (2013), J. Am. Chem. Soc., 135, 14741-14753.
[De Lucca 2016] De Lucca, G.; Shi, Q.; Liu, Q.; Batt, D.; Beaudoin Bertrand, M.; Rampulla, R.; Mathur, A.; Discenza, L.; DArienzo, C.; Dai, J.; Obermeier, M.; Vickery, R.; Zhang, Y.; Yang, Z.; Marathe, P.; Tebben, A.; Muckelbauer, J.; Chang, C.; Zhang, H.; Gillooly, K.; Small molecule reversible inhibitors of Bruton's tyrosine kinase (BTK): structure-activity relationships leading to the identification of 7-(2-hydroxypropan-2-yl)-4-[2-methyl-3-(4-oxo-3,4-dihydroquinazolin-3-yl)phenyl]-9H-carbazole-1-carboxamide (BMS-935177) (2016), J. Med. Chem., 59, 7915-7935.
[Aleem 2015] Aleem, S.U.; Craddock, B.P.; Miller, W.T. Constitutive activity in an ancestral form of Abl tyrosine kinase (2015), PLoS ONE, 10, e0131062.
[Zhang 2014] Zhang, X.; Simerly, C.; Hartnett, C.; Schatten, G.; Smithgall, T.E. Src-family tyrosine kinase activities are essential for differentiation of human embryonic stem cells (2014), Stem Cell Res., 13, 379-389.
[Li 2020] Li, Y.; Wang, P.; Chen, C.; Ye, T.; Han, Y.; Hou, Y.; Liu, Y.; Gong, P.; Qin, M.; Zhao, Y. Discovery and rational design of 2-aminopyrimidine-based derivatives targeting Janus kinase 2 (JAK2) and FMS-like tyrosine kinase 3 (FLT3) (2020), Bioorg. Chem., 104, 104361 .
[Zou 2016] Zou, Y.; Xiao, J.; Tu, Z.; Zhang, Y.; Yao, K.; Luo, M.; Ding, K.; Zhang, Y.; Lai, Y. Structure-based discovery of novel 4,5,6-trisubstituted pyrimidines as potent covalent Brutons tyrosine kinase inhibitors (2016), Bioorg. Med. Chem. Lett., 26, 3052-3059 .
[Yogo 2016] Yogo, T.; Nagamiya, H.; Seto, M.; Sasaki, S.; Shih-Chung, H.; Ohba, Y.; Tokunaga, N.; Lee, G.N.; Rhim, C.Y.; Yoon, C.H.; Cho, S.Y.; Skene, R.; Yamamoto, S.; Satou, Y.; Kuno, M.; Miyazaki, T.; Nakagawa, H.; Okabe, A.; Marui, S.; Aso, K.; Yoshida, M. Structure-based design and synthesis of 3-amino-1,5-dihydro-4H-pyrazolopyridin-4-one derivatives as tyrosine kinase 2 inhibitors (2016), J. Med. Chem., 59, 733-749 .
[Myers 2018] Myers, S.; Temps, C.; Houston, D.; Brunton, V.; Unciti-Broceta, A. Development of potent inhibitors of receptor tyrosine kinases by ligand-based drug design and target-biased phenotypic screening (2018), J. Med. Chem., 61, 2104-2110 .